Azurocidin (gene AZU1, UniProt P20160, HMDBP10726, locus 19p13.3); also called Cationic antimicrobial protein CAP37, HBP, Heparin-binding protein

Organism: Homo sapiens
Location: Cytoplasmic granule
General function: Involved in serine-type endopeptidase activity
Specific function: This is a neutrophil granule-derived antibacterial and monocyte- and fibroblast-specific chemotactic glycoprotein. Binds heparin. The cytotoxic action is limited to many species of Gram- negative bacteria; this specificity may be explained by a strong affinity of the very basic N-terminal half for the negatively charged lipopolysaccharides that are unique to the Gram-negative bacterial outer envelope. It may play a role in mediating recruitment of monocytes in the second wave of inflammation. Has antibacterial activity against the Gram-nagative bacterium P.aeruginosa, this activity is inhibited by LPS from P.aeruginosa. Acting alone, it does not have antimicrobial activity against the Gram-negative bacteria A.actinomycetemcomitans ATCC 29532, A.actinomycetemcomitans NCTC 9709, A.actinomycetemcomitans FDC-Y4, H.aphrophilus ATCC 13252, E.corrodens ATCC 23834, C.sputigena ATCC 33123, Capnocytophaga sp ATCC 33124, Capnocytophaga sp ATCC 27872 or E.coli ML-35. Has antibacterial activity against C.sputigena ATCC 33123 when acting synergistically with either elastase or cathepsin G
Domains: Trypsin (PF00089)

Associated metabolites
Heparin

Gene Ontology
Function: catalytic activity; serine-type endopeptidase activity; endopeptidase activity; peptidase activity, acting on l-amino acid peptides; peptidase activity; hydrolase activity
Process: protein metabolic process; proteolysis; macromolecule metabolic process; metabolic process

References
PMID 19159218, PMID 15489334, PMID 15057824, PMID 2501794, PMID 1919011, PMID 1518849, PMID 2049091, PMID 2226832, PMID 2026172, PMID 2332502, PMID 2406527, PMID 1937776, PMID 1897955, PMID 2404977, PMID 1399008, PMID 1755383, PMID 8506327, PMID 9095193, PMID 9761855